Betaine biosynthesis via choline pathway in Yersinia pestis (strain Pestoides F)

Class: Amine and polyamine biosynthesis

Regulator: HTH-type transcriptional regulator BetI, gene betI (YPDSF_2530), UniProt A4TNP0
  Function: Repressor involved in the biosynthesis of the osmoprotectant glycine betaine. It represses transcription of the choline transporter BetT and the genes of BetAB involved in the synthesis of glycine betaine (By similarity).

Sub-pathway: betaine aldehyde from choline (cytochrome c reductase route)
Step 1 of 1: Oxygen-dependent choline dehydrogenase, gene betA (YPDSF_2532), UniProt A4TNP2, EC 1.1.99.1, 1.2.1.8
  choline + A = betaine aldehyde + AH2 [RHEA:17433]
  betaine aldehyde + NAD(+) + H2O = glycine betaine + NADH + 2 H(+) [RHEA:15305]
  Cofactors: FAD
  Function: Involved in the biosynthesis of the osmoprotectant glycine betaine. Catalyzes the oxidation of choline to betaine aldehyde and betaine aldehyde to glycine betaine at the same rate.
  Evidence for the pathway: by sequence model

Sub-pathway: betaine from betaine aldehyde
Step 1 of 1: Betaine aldehyde dehydrogenase, gene betB (YPDSF_2531), UniProt A4TNP1, EC 1.2.1.8
  betaine aldehyde + NAD(+) + H2O => glycine betaine + NADH + 2 H(+) [RHEA:15305]
  Cofactors: K(+)
  Evidence for the pathway: by sequence model
